Reactions and enzymes of one metabolic pathway
1. ATP + 3'-dephospho-CoA = 2'-(5-triphospho-alpha-D-ribosyl)-3'-dephospho-CoA + adenine
   enzyme: triphosphoribosyl-dephospho-CoA synthase (EC 2.4.2.52) [Escherichia coli K-12 citG]
   note: natural substrates
   ids: MetaCyc 2.7.8.25-RXN; BRENDA BR40587
2. 2'-(5''-triphosphoribosyl)-3'-dephospho-CoA + apo-citrate lyase = holo-citrate lyase + diphosphate
   enzyme: citrate lyase holo-[acyl-carrier protein] synthase (EC 2.7.7.61) [Escherichia coli K-12 citX]
   note: natural substrates, generic, protein
   ids: MetaCyc 2.7.7.61-RXN; BRENDA BS323485
3. [citrate (pro-3S)-lyase](acetyl form) + H2O = [citrate (pro-3S)-lyase](thiol form) + acetate
   enzyme: citrate-lyase deacetylase (EC 3.1.2.16)
   note: natural substrates, generic, protein
   ids: MetaCyc CITRATE-PRO-3S-LYASE-THIOLESTERASE-RXN; BRENDA BS358864
4. ATP + acetate + holo-[citrate (pro-3S)-lyase] = AMP + diphosphate + acetyl-[citrate (pro-3S)-lyase]
   enzyme: [citrate (pro-3S)-lyase] ligase (EC 6.2.1.22) [Escherichia coli K-12 citC]
   note: natural substrates
   ids: KEGG R04449; MetaCyc CITC-RXN; SABIO-RK 4134; BRENDA BR74,BS368967
5. holo [citrate lyase acyl-carrier protein] + S-acetyl phosphopantetheine = acetyl-holo [citrate lyase acyl-carrier protein] + 4'-phosphopantetheine
   enzyme: deacetyl-[citrate-(pro-3S)-lyase] S-acetyltransferase (EC 2.3.1.49)
   note: natural substrates, generic, protein
   ids: MetaCyc 2.3.1.49-RXN
Gene names in square brackets are Swiss-Prot proteins with that EC number.

Pathway: citrate lyase activation (MetaCyc pathway; reactions matched in BKMS-react)